# CENPU
Organism: Homo sapiens

Complexes listed under this subunit:
- ITGB3BP, CENPP, CENPU, CENPQ, CENPO [PDB, hu.MAP2; PDB:7pb8]